Organism: Homo sapiens
Source: UniProt family, subfamily

Members (2):
1. PPFIBP1, PPFIBP2

Category: Liprin-beta